Reaction: ATP (MNXM3) + PROTEIN-NRII (MNXM680869) = ADP (MNXM40333) + PROTEIN-NRIIP (MNXM680870)
Not balanced or not checked.
Compounds:
- ATP (MNXM3; chebi:30616), C10H12N5O13P3, charge -4, SMILES NC1=NC=NC2=C1N=CN2[C@@H]1O[C@H](COP(=O)([O-])OP(=O)([O-])OP(=O)([O-])[O-])[C@@H](O)[C@H]1O
- PROTEIN-NRII (MNXM680869; seedM:cpd29528)
- ADP (MNXM40333; chebi:456216), C10H12N5O10P2, charge -3, SMILES NC1=NC=NC2=C1N=CN2[C@@H]1O[C@H](COP(=O)([O-])OP(=O)([O-])[O-])[C@@H](O)[C@H]1O
- PROTEIN-NRIIP (MNXM680870; seedM:cpd29529)

The same reaction in each source database:
- ModelSEED: ATP + PROTEIN-NRII = ADP + PROTEIN-NRIIP

Names: NRIIPHOS-RXN.c

Source identifiers: ModelSEED rxn28039
MetaNetX MNXR178179
